# ACER3
Organism: Homo sapiens
Protein name: Alkaline ceramidase 3

Receptors in cell-cell communication lists:
- S1PR1 (Sphingosine 1-phosphate receptor 1): listed by Pavlicev 2017
- S1PR2 (Sphingosine 1-phosphate receptor 2): listed by Pavlicev 2017
- S1PR3 (Sphingosine 1-phosphate receptor 3): listed by Pavlicev 2017
- S1PR4 (Sphingosine 1-phosphate receptor 4): listed by Pavlicev 2017
- S1PR5 (Sphingosine 1-phosphate receptor 5): listed by Pavlicev 2017